Curated chemical-gene interactions, Comparative Toxicogenomics Database
Organism: Sus scrofa

Effects on cell and tissue processes:
- [bis(4-nitrophenyl)phosphate results in decreased chlorinated hydrocarbon catabolic process] which results in decreased hydrolysis of the compound, in Microsomes, Liver (PMID 28647665)
- [Loperamide results in decreased chlorinated hydrocarbon catabolic process] which results in decreased hydrolysis of the compound, in Microsomes, Liver (PMID 28647665)

Compound: Fluorescent Dyes (MeSH D005456)
